Drug: Bemarituzumab (USAN/INN)
KEGG drug D13029
Also called: Bemarituzumab (genetical recombination) (JAN)

Properties
  Formula: C6376H9850N1698O2012S42
  Exact mass: 143740.8914
  Mol weight: 143829.41
  Type: Peptide Monoclonal antibody
  Sequence: (Heavy chain) QVQLVQSGAE VKKPGSSVKV SCKASGYIFT TYNVHWVRQA PGQGLEWIGS IYPDNGDTSY NQNFKGRATI TADKSTSTAY MELSSLRSED TAVYYCARGD FAYWGQGTLV TVSSASTKGP SVFPLAPSSK STSGGTAALG CLVKDYFPEP VTVSWNSGAL TSGVHTFPAV LQSSGLYSLS SVVTVPSSSL GTQTYICNVN HKPSNTKVDK RVEPKSCDKT HTCPPCPAPE LLGGPSVFLF PPKPKDTLMI SRTPEVTCVV VDVSHEDPEV KFNWYVDGVE VHNAKTKPRE EQYNSTYRVV SVLTVLHQDW LNGKEYKCKV SNKALPAPIE KTISKAKGQP REPQVYTLPP SREEMTKNQV SLTCLVKGFY PSDIAVEWES NGQPENNYKT TPPVLDSDGS FFLYSKLTVD KSRWQQGNVF SCSVMHEALH NHYTQKSLSL SPGK (Light chain) DIQMTQSPSS LSASVGDRVT ITCKASQGVS NDVAWYQQKP GKAPKLLIYS ASYRYTGVPS RFSGSGSGTD FTFTISSLQP EDIATYYCQQ HSTTPYTFGQ GTKLEIKRTV AAPSVFIFPP SDEQLKSGTA SVVCLLNNFY PREAKVQWKV DNALQSGNSQ ESVTEQDSKD STYSLSSTLT LSKADYEKHK VYACEVTHQG LSSPVTKSFN RGEC (Disulfide bridge: H22-H96, H141-H197, H217-L214, H223-H'223, H226-H'226, H258-H318, H364-H422, H'22-H'96, H'141-H'197, H'217-L'214, H'258-H'318, H'364-H'422, L23-L88, L134-L194, L'23-L'88, L'134-L'194)

Efficacy
  Antineoplastic, Receptor tyrosine kinase inhibitor

Targets
  FGFR2 (CD332)

Pathways of the targets
  Pathways in cancer (hsa05200)

Class
  Antineoplastic
  DG01918  Tyrosine kinase inhibitor
  DG01917  Receptor tyrosine kinase inhibitor
  DG03208  FGFR inhibitor

Classification
  Anatomical Therapeutic Chemical (ATC) classification > L ANTINEOPLASTIC AND IMMUNOMODULATING AGENTS > L01 ANTINEOPLASTIC AGENTS > L01F MONOCLONAL ANTIBODIES AND ANTIBODY DRUG CONJUGATES > L01FX Other monoclonal antibodies and antibody drug conjugates > L01FX39 Bemarituzumab
  Drug groups > Antineoplastic > DG01918  Tyrosine kinase inhibitor > DG01917  Receptor tyrosine kinase inhibitor > DG03208  FGFR inhibitor
  Target-based classification of drugs > Protein kinases > Receptor tyrosine kinases (RTK) > FGFR family > FGFR2 (CD332)

Comment
  Treatment of FGFR2b-overexpressing solid tumors (e.g., gastric cancer)
  ATC code: L01FX39

Cross-references
  CAS: 1952272-74-0
  PubChem: 505120118
